Automatic matches of the figure's words to Homo sapiens gene names (unchecked): XK, NLRP1, MMP1, MMP2, MMP3, MMP7, MMP8, MMP9, MMP10, MMP11, MMP12, MMP13, MMP14, MMP15, MMP16, MMP17, MMP19, MMP20, MMP21, MMP23B, MMP24, MMP25, MMP26, MMP27, MMP28, RPS6KB1, RPS6KB2, CASP1, CASP2, CASP4, CASP5, CASP6, CASP8, CASP9, CASP10, CASP12, CASP14, CASP3, CASP7, PARP1, COL11A2, PARP2, PARP3, PARP4, PARP6, PARP8, PARP9, PARP10, PARP11, PARP12, PARP14, PARP15, PARP16, TNKS, TNKS2, TIPARP

Caption: Schematic diagram of ZnO-NP-induced anti-cancer mechanism in human GSCC. Our study data indicate that ZnO-NPs may promote caspase-dependent apoptosis via mechanisms involving both superoxide-mediated mitochondrial intrinsic and p70S6K signaling pathways.
Paper: ZnO Nanoparticles Induced Caspase-Dependent Apoptosis in Gingival Squamous Cell Carcinoma through Mitochondrial Dysfunction and p70S6K Signaling Pathway. Shih-Wei Wang, et al. Int J Mol Sci. 2020 Mar;21(5):1612. PMC7084801, F8
Pathway figure: ZnO-NP-induced anti-cancer mechanism in human GSCC
